Methylglyoxal degradation in Crocosphaera subtropica (strain ATCC 51142 / BH68) (Cyanothece sp. (strain ATCC 51142))

Class: Secondary metabolite metabolism

Sub-pathway: (R)-lactate from methylglyoxal
Step 2 of 2: Hydroxyacylglutathione hydrolase, gene gloB (cce_1190), UniProt B1WUT9, EC 3.1.2.6
  an S-(2-hydroxyacyl)glutathione + H2O = a 2-hydroxy carboxylate + glutathione + H(+) [RHEA:21864]
  Cofactors: Zn(2+)
  Evidence for the pathway: by sequence model
